MNXR131137: protein-S-isoprenylcysteine O-methyltransferase

Reaction: S-adenosyl-L-homocysteine (MNXM1102167) + S-Pentadecyl-Leu-Ala-Arg-Tyr-Lys-Cys methyl ester (MNXM169078) = (S)-S-adenosyl-L-methionine (MNXM1363766) + S-Pentadecyl-Leu-Ala-Arg-Tyr-Lys-Cys (MNXM169077)
Not balanced or not checked.
Compounds:
- S-adenosyl-L-homocysteine (MNXM1102167; chebi:57856), C14H20N6O5S, charge 0, SMILES NC1=NC=NC2=C1N=CN2[C@@H]1O[C@H](CSCC[C@H]([NH3+])C(=O)[O-])[C@@H](O)[C@H]1O
- S-Pentadecyl-Leu-Ala-Arg-Tyr-Lys-Cys methyl ester (MNXM169078; sabiorkM:27450)
- (S)-S-adenosyl-L-methionine (MNXM1363766; chebi:142094), C15H23N6O5S, charge 1, SMILES C[S@@+](CC[C@H]([NH3+])C(=O)[O-])C[C@H]1O[C@@H](N2C=NC3=C2N=CN=C3N)[C@H](O)[C@@H]1O
- S-Pentadecyl-Leu-Ala-Arg-Tyr-Lys-Cys (MNXM169077; sabiorkM:27451)
EC numbers: 2.1.1.100 (protein-S-isoprenylcysteine O-methyltransferase)

The same reaction in each source database:
- SABIO-RK 12181: S-Adenosyl-L-methionine + S-Pentadecyl-Leu-Ala-Arg-Tyr-Lys-Cys = S-Adenosyl-L-homocysteine + S-Pentadecyl-Leu-Ala-Arg-Tyr-Lys-Cys methyl ester
